MNXR173433: R05327

Reaction: 2 UDP + H(+) + beta-D-GlcpNAc-(1->4)-beta-D-GlcpA = UDP-N-acetyl-alpha-D-glucosamine + UDP-alpha-D-glucuronate + H2O
Mass and charge balanced.
Compounds:
- UDP (MNXM1102128; chebi:58223), C9H11N2O12P2, charge -3, SMILES O=C1C=CN([C@@H]2O[C@H](COP(=O)([O-])OP(=O)([O-])[O-])[C@@H](O)[C@H]2O)C(=O)N1
- H(+) (MNXM1; mnx:PROTON), H, charge 1, SMILES [H+]
- beta-D-GlcpNAc-(1->4)-beta-D-GlcpA (MNXM731994; chebi:150712), C14H23NO12, charge 0, SMILES CC(=O)N[C@H]1[C@H](O[C@H]2[C@H](O)[C@@H](O)[C@H](O)O[C@@H]2C(=O)O)O[C@H](CO)[C@@H](O)[C@@H]1O
- UDP-N-acetyl-alpha-D-glucosamine (MNXM1104529; chebi:57705), C17H25N3O17P2, charge -2, SMILES CC(=O)N[C@H]1[C@@H](OP(=O)([O-])OP(=O)([O-])OC[C@H]2O[C@@H](N3C=CC(=O)NC3=O)[C@H](O)[C@@H]2O)O[C@H](CO)[C@@H](O)[C@@H]1O
- UDP-alpha-D-glucuronate (MNXM1104890; chebi:58052), C15H19N2O18P2, charge -3, SMILES O=C1C=CN([C@@H]2O[C@H](COP(=O)([O-])OP(=O)([O-])O[C@H]3O[C@H](C(=O)[O-])[C@@H](O)[C@H](O)[C@H]3O)[C@@H](O)[C@H]2O)C(=O)N1
- H2O (WATER; mnx:WATER), H2O, charge 0, SMILES [H]O[H]
EC numbers: 2.4.1.212 (hyaluronan synthase)

The same reaction in each source database:
- ModelSEED rxn15538 (R05327): H2O + UDP-N-acetylglucosamine + UDPglucuronate = 2 UDP + Hyaluronate
